Pathway figure: Src REGULATES SPHINGOSINE-1-PHOSPHATE MEDIATED SMOOTH MUSCLE CELL MIGRATION
Paper: PMC3242881
Automatic matches of the figure's words to Homo sapiens gene names (unchecked): S1PR1, S1PR3, SRC, GSK3B
